Network: Escherichia Eae/Tir to Actin signaling pathway
KEGG network element N01092, Homo sapiens
Type: Pathogen

## Definition
Eae -> Tir -> NCK -> (WASL+WIPF) -> ARP2/3 -> (ACTB,ACTG1)

## Steps
Step 1: Eae (eae) activates Tir (tir).
Step 2: Tir activates NCK (NCK1, NCK2).
Step 3: NCK activates (WASL+WIPF) (WASL+(WIPF1, WIPF2, WIPF3)).
Step 4: (WASL+WIPF) activates ARP2/3 (ACTR2+ACTR3+ARPC1A+ARPC1B+ARPC2+ARPC3+ARPC4+ARPC5+ARPC5L).
Step 5: ARP2/3 activates (ACTB,ACTG1).

## Perturbants
K12790 (Eae)  eae; intimin
K12784 (Tir)  tir; translocated intimin receptor

## Genes
NCK1; NCK adaptor protein 1 (GeneID 4690)
NCK2; NCK adaptor protein 2 (GeneID 8440)
WASL; WASP like actin nucleation promoting factor (GeneID 8976)
WIPF1; WAS/WASL interacting protein family member 1 (GeneID 7456)
WIPF2; WAS/WASL interacting protein family member 2 (GeneID 147179)
WIPF3; WAS/WASL interacting protein family member 3 (GeneID 644150)
ACTR2; actin related protein 2 (GeneID 10097)
ACTR3; actin related protein 3 (GeneID 10096)
ARPC1A; actin related protein 2/3 complex subunit 1A (GeneID 10552)
ARPC1B; actin related protein 2/3 complex subunit 1B (GeneID 10095)
ARPC2; actin related protein 2/3 complex subunit 2 (GeneID 10109)
ARPC3; actin related protein 2/3 complex subunit 3 (GeneID 10094)
ARPC4; actin related protein 2/3 complex subunit 4 (GeneID 10093)
ARPC5; actin related protein 2/3 complex subunit 5 (GeneID 10092)
ARPC5L; actin related protein 2/3 complex subunit 5 like (GeneID 81873)
ACTB; actin beta (GeneID 60)
ACTG1; actin gamma 1 (GeneID 71)

## Network maps
Pathogenic Escherichia coli (nt06180)

## Pathways
Pathogenic Escherichia coli infection (hsa05130)

## Diseases
Enterohemorrhagic Escherichia coli (EHEC) infection (H00277)
Enteropathogenic Escherichia coli (EPEC) infection (H00278)

## References
Lai Y et al. Intimate host attachment: enteropathogenic and enterohaemorrhagic Escherichia coli. Cell Microbiol 15:1796-808 (2013) doi:10.1111/cmi.12179
